Pathway: wybutosine-tRNA(Phe) biosynthesis
Organism: Candida albicans (strain SC5314 / ATCC MYA-2876) (Yeast)

Class: tRNA modification

Member: tRNA wybutosine-synthesizing protein 4, gene PPM2 (CAALFM_C101150CA), UniProt Q5A931, EC 2.1.1.290, 2.3.1.231
  7-[(3S)-3-amino-3-carboxypropyl]wyosine(37) in tRNA(Phe) + S-adenosyl-L-methionine = 7-[(3S)-(3-amino-3-methoxycarbonyl)propyl]wyosine(37) in tRNA(Phe) + S-adenosyl-L-homocysteine [RHEA:36903]
  7-[(3S)-(3-amino-3-methoxycarbonyl)propyl]wyosine(37) in tRNA(Phe) + S-adenosyl-L-methionine + CO2 = wybutosine(37) in tRNA(Phe) + S-adenosyl-L-homocysteine + 2 H(+) [RHEA:37119]
  Location: Cytoplasm
  Function: S-adenosyl-L-methionine-dependent methyltransferase that acts as a component of the wybutosine biosynthesis pathway. Wybutosine is a hyper modified guanosine with a tricyclic base found at the 3'-position adjacent to the anticodon of eukaryotic phenylalanine tRNA. Catalyzes the final 2 independent reactions, methylation of the alpha-carboxy group of wybutosine-72 to form wybutosine-58, and methoxycarbonylation of alpha-amino group of wybutosine-58 through the fixation of CO(2) to complete wybutosine.
